# Neurotensin
KEGG compound C01836

[Properties]
* Sequence: Glp Leu Tyr Glu Asn Lys Pro Arg Arg Pro Tyr Ile Leu
* Type: Peptide
* Organism: Homo sapiens

[Classification]
* Bioactive peptides > Neuropeptides > Neurotensin

[Cross-references]
* CAS: 39379-15-2
* PubChem: 4955
* NIKKAJI: J265.186F
